Prevention of Enzymatic Browning by Natural Extracts and Genome-Editing: A Review on Recent Progress
Prevention of Enzymatic Browning by Natural Extracts and Genome-Editing: A Review on Recent Progress. Norfadilah Hamdan, et al. Molecules. 2022 Feb;27(3):1101. PMC8839884, F7

A proposed schematic model to elucidate the link between increased anthocyanin level and internal browning-flesh disease activation. The expression of MYB10 TF directly increases anthocyanin levels by activating the anthocyanin biosynthesis pathway, which indirectly induces flavonoid production by enhancing pathway flux. Furthermore, MYB10 is also associated with the early activation of ethylene production possibly via interaction with ERF106. Early activation of ethylene production leads to an increase in transcription and enzyme activity caused by PPO. These events consequently promote early ripening, production of POD enzyme and accumulation of additional substrate(s) which caused browning.

Text mining of the figure suggests these Homo sapiens genes: ACO1
